A KEGG ortholog group

## Pathways
* PI3K-Akt signaling pathway (map04151)
* Focal adhesion (map04510)
* ECM-receptor interaction (map04512)
* Cell adhesion molecules (map04514)
* Integrin signaling (map04518)
* Regulation of actin cytoskeleton (map04810)
* Cytoskeleton in muscle cells (map04820)
* Human papillomavirus infection (map05165)
* Hypertrophic cardiomyopathy (map05410)
* Arrhythmogenic right ventricular cardiomyopathy (map05412)
* Dilated cardiomyopathy (map05414)

## Functional classification
* KEGG Orthology (KO) > Brite Hierarchies > Protein families: signaling and cellular processes > Exosome
* KEGG Orthology (KO) > Brite Hierarchies > Protein families: signaling and cellular processes > Cell adhesion molecules
* Exosome > Exosomal proteins > Exosomal proteins of other body fluids (saliva and urine)
* Cell adhesion molecules > Integrins > Integrin beta subunits

Name of this ortholog: integrin beta 8
KEGG ortholog K06591
Symbol: ITGB8

## Genes in model organisms
* Homo sapiens (human): ITGB8
* Mus musculus (house mouse): Itgb8
* Rattus norvegicus (rat): Itgb8
* Danio rerio (zebrafish): itgb8

## Cross-references
* TC: 9.B.87.1

## References
* Moyle M et al. Cloning and expression of a divergent integrin subunit beta 8. J Biol Chem 266:19650-8 (1991) PMID:1918072
* Reyes SB et al. alphavbeta8 integrin interacts with RhoGDI1 to regulate Rac1 and Cdc42 activation and drive glioblastoma cell invasion. Mol Biol Cell 24:474-82 (2013) doi:10.1091/mbc.E12-07-0521
